Relations of Homo sapiens CHD2 in Comparative Toxicogenomics Database, through Pathway Commons
Gene-to-gene relations here were derived automatically, often by joining two papers through a shared chemical. They need not mean that one gene acts on the other.

CHD2 has its expression controlled by INS [PMID 28628672]; NOG [PMID 27188386]; TP53 [PMID 19946333].
CHD2 has its state changed by AGL [PMID 24700805, 29042441]; AHR [PMID 8738555, 29042441]; AQP7 [PMID 11972053, 32406909]; AQP9 [PMID 11972053, 19341753, 32406909]; AS3MT [PMID 28537708, 32406909]; CTSL [PMID 23968587, 32406909]; DEK [PMID 28558019, 29042441]; ESR1 [PMID 29042441, 31520823]; FAM66C [PMID 29042441, 34418280]; FGF21 [PMID 15902306, 29042441]; G3BP1 [PMID 29042441, 35945655]; GSTO1 [PMID 16930657, 32406909]; HNF1B [PMID 29042441, 32623698]; IGF1 [PMID 29042441, 29330302]; INS [PMID 3511099, 7956951, 8725009, 8895337, 9589670, 11162573 and 20 more]; KCND2 [PMID 29042441, 34418280]; LPL [PMID 20628023, 29042441]; MIR23B [PMID 29042441, 34418280]; NAT2 [PMID 29042441]; NR0B2 [PMID 22062806, 29042441]; NR1I2 [PMID 24204015, 26616219, 29042441]; NUPR1 [PMID 16822955, 29042441]; PKM [PMID 22574221, 29042441]; PNP [PMID 12928150, 19248796, 32406909]; PON2 [PMID 16185677, 29042441].
CHD2 has its state changed by PPARA [PMID 20404010, 29042441]; PPARG [PMID 29042441, 32623698]; RBP4 [PMID 29042441, 31228551]; RETN [PMID 14671216, 29042441]; RNASEL [PMID 24651439, 29042441]; SGK2 [PMID 24204015, 29042441]; SLC2A1 [PMID 21265952, 23615963, 29042441]; SLC5A1 [PMID 23927891, 29042441]; SLCO1B1 [PMID 16479312, 32406909]; TNF [PMID 7956951, 20943792, 29042441]; YWHAZ [PMID 29042441, 35945655].
CHD2 is affected by 14-Deoxy-11,12-didehydroandrographolide [PMID 22101062]; 3-isobutyl-1-methyl-7H-xanthine [PMID 28628672]; Arsenic [PMID 18414638]; Arsenic Trioxide [PMID 26046465]; Copper [PMID 20971185]; Enterolactone [PMID 19167446]; FR900359 [PMID 37730182]; Glucose [PMID 29042441]; N(alpha)-methyl-L-tryptophan [PMID 31054353]; Nicotine [PMID 16949557]; Zinc deficiency [PMID 18593933]; acetylsalicylic acid [PMID 15928584]; acrolein [PMID 32699268]; aflatoxin B1 [PMID 27153756, 30157460]; alpha-pinene [PMID 32699268]; aristolochic acid A [PMID 33212167]; arsenite(3-) [PMID 32406909]; benzo[a]pyrene [PMID 27901495, 30157460]; benzo[a]pyrene diol epoxide I [PMID 19150397, 26238291]; bisphenol A [PMID 28582417, 31601247]; bisphenol F [PMID 28628672]; bortezomib [PMID 20977926]; cadmium dichloride [PMID 26472689]; caffeine [PMID 35688186]; coumestrol [PMID 19167446].
CHD2 is affected by crocidolite asbestos [PMID 18687144]; cyclosporin A [PMID 20106945, 25562108, 27989131]; dexamethasone [PMID 28628672]; dorsomorphin [PMID 27188386]; formaldehyde [PMID 20655997]; hydralazine [PMID 17183730]; indometacin [PMID 28628672]; ivermectin [PMID 32959892]; leflunomide [PMID 28988120]; methyl methanesulfonate [PMID 23649840]; methylmercury chloride [PMID 28001369]; naphthoquinone [PMID 23811387]; ozone [PMID 32699268, 35430440]; phenylmercury acetate [PMID 27188386]; quercetin [PMID 21632981]; quercitrin [PMID 25193878]; ribonucleotide; sodium arsenite [PMID 28595984]; trichostatin A [PMID 24935251, 27188386, 28542535]; urethane [PMID 28818685]; valproic acid [PMID 17183730, 17963808, 19101580, 23179753, 24383497, 24935251 and 6 more]; volatile organic compound [PMID 32699268]; vorinostat [PMID 27188386].
CHD2 is in a complex with G3BP1; TCF19.